Caption: Pathway of alpha-linolenic and conversion to DHA.
Paper: Resolvins, Protectins, and Maresins: DHA-Derived Specialized Pro-Resolving Mediators, Biosynthetic Pathways, Synthetic Approaches, and Their Role in Inflammation. Inês Ferreira, et al. Molecules. 2022 Mar;27(5):1677. PMC8912121, SF1
Pathway figure: Resolvins, Protectins, and Maresins: DHA-Derived Specialized Pro-Resolving Mediators, Biosynthetic Pathways, Synthetic Approaches, and Their Role in Inflammation
